(-)-pluviatolide 4-O-methyltransferase
EC 2.1.1.323
Class: Transferases > Transferring one-carbon groups > Methyltransferases
Systematic name: S-adenosyl-L-methionine:(-)-pluviatolide 4-O-methyltransferase
Also called: OMT3 (gene name)

## Reaction
S-adenosyl-L-methionine + (-)-pluviatolide = S-adenosyl-L-homocysteine + (-)-bursehernin

## Reactions in KEGG
S-Adenosyl-L-methionine + Pluviatolide <=> S-Adenosyl-L-homocysteine + Bursehernin (R11230)

## Substrates
S-adenosyl-L-methionine; (-)-pluviatolide

## Products
S-adenosyl-L-homocysteine; (-)-bursehernin

## Pathways
Biosynthesis of various plant secondary metabolites (map00999)
Metabolic pathways (map01100)
Biosynthesis of secondary metabolites (map01110)

## Comment
The enzyme, characterized from the plant Sinopodophyllum hexandrum, is involved in the biosynthetic pathway of podophyllotoxin, a non-alkaloid toxin lignan whose derivatives are important anticancer drugs.

## Orthologs
(-)-pluviatolide 4-O-methyltransferase (OMT3, K21203)

## History
EC 2.1.1.323 created 2016

## References
Lau W and Sattely ES. Six enzymes from mayapple that complete the biosynthetic pathway to the etoposide aglycone. Science 349:1224-8 (2015) PMID:26359402
